# quinoline-4-carboxylate 2-oxidoreductase
EC 1.3.99.19
Class: Oxidoreductases > Acting on the CH-CH group of donors > With unknown physiological acceptors
Systematic name: quinoline-4-carboxylate:acceptor 2-oxidoreductase (hydroxylating)
Also called: quinaldic acid 4-oxidoreductase; quinoline-4-carboxylate:acceptor 2-oxidoreductase (hydroxylating)

[Reaction]
* quinoline-4-carboxylate + acceptor + H2O = 2-oxo-1,2-dihydroquinoline-4-carboxylate + reduced acceptor

[Reactions in KEGG]
* 4-Quinolinecarboxylic acid + Acceptor + H2O <=> 2-Oxo-1,2-dihydroquinoline-4-carboxylate + Reduced acceptor (R05183)

[Substrates]
* quinoline-4-carboxylate; acceptor; H2O

[Products]
* 2-oxo-1,2-dihydroquinoline-4-carboxylate; reduced acceptor

[Comment]
* A molybdenum---iron---sulfur flavoprotein with molybdopterin cytosine dinucleotide as the molybdenum cofactor. Quinoline, 4-methylquinoline and 4-chloroquinoline can also serve as substrates for the enzyme from Agrobacterium sp. 1B. Iodonitrotetrazolium chloride, thionine, menadione and 2,6-dichlorophenolindophenol can act as electron acceptors.

[History]
* EC 1.3.99.19 created 1999, modified 2006

[References]
* Bauer G and Lingens F. Microbial metabolism of quinoline and related compounds. XV. Quinoline-4-carboxylic acid oxidoreductase from Agrobacterium spec.1B: a molybdenum-containing enzyme. Biol Chem Hoppe Seyler 373:699-705 (1992) PMID:1418685
